MNXR191733: RXN-8404.c

Reaction: emodin (MNXM11485) + 2 H(+) (MNXM1) + NADPH (MNXM738702) = chrysophanol (MNXM16699) + NADP(+) (MNXM5) + H2O (WATER)
Mass and charge balanced.
Compounds:
- emodin (MNXM11485; chebi:77659), C15H9O5, charge -1, SMILES CC1=CC2=C(C(=O)C3=C(C=C([O-])C=C3O)C2=O)C(O)=C1
- H(+) (MNXM1; mnx:PROTON), H, charge 1, SMILES [H+]
- NADPH (MNXM738702; chebi:57783), C21H26N7O17P3, charge -4, SMILES NC(=O)C1=CN([C@@H]2O[C@H](COP(=O)([O-])OP(=O)([O-])OC[C@H]3O[C@@H](N4C=NC5=C4N=CN=C5N)[C@H](OP(=O)([O-])[O-])[C@@H]3O)[C@@H](O)[C@H]2O)C=CC1
- chrysophanol (MNXM16699; chebi:3687), C15H10O4, charge 0, SMILES CC1=CC2=C(C(=O)C3=C(C=CC=C3O)C2=O)C(O)=C1
- NADP(+) (MNXM5; chebi:58349), C21H25N7O17P3, charge -3, SMILES NC(=O)C1=CC=C[N+]([C@@H]2O[C@H](COP(=O)([O-])OP(=O)([O-])OC[C@H]3O[C@@H](N4C=NC5=C4N=CN=C5N)[C@H](OP(=O)([O-])[O-])[C@@H]3O)[C@@H](O)[C@H]2O)=C1
- H2O (WATER; mnx:WATER), H2O, charge 0, SMILES [H]O[H]

The same reaction in each source database:
- ModelSEED rxn24899 (RXN-8404.c): NADPH + H+ + Emodin = H2O + NADP + Chrysophanol
